Relations between molecules in a Homo sapiens pathway from PathBank.
The pairs below are inferred automatically from reactions and complexes. Any citations are for those, not for the pair itself.

ABCB1 catalyses a step that precedes the step catalysed by BCHE, CES1, CES2, CYP3A5; CYP3A4 [PMID 11934808, 12920490, 15896247].
ABCC2 catalyses a step that precedes the step catalysed by BCHE, CES1, CES2, CYP3A4, CYP3A5.
BCHE catalyses a step that precedes the step catalysed by ABCB1 [PMID 23748253, 30080993]; ABCC1, ABCC2, ABCG2, DNAJB11, ERP29, HSPA5, PDIA2, PDIA4, PDIA6, PPIB, SDF2L1, SLCO1B1; UGT1A1, UGT1A10, UGT1A9 [PMID 12920162, 30080993].
CES1 catalyses a step that precedes the step catalysed by ABCB1, ABCC1, ABCC2, ABCG2, DNAJB11, ERP29, HSPA5, PDIA2, PDIA4, PDIA6, PPIB, SDF2L1, SLCO1B1, UGT1A1, UGT1A10, UGT1A9.
CES2 catalyses a step that precedes the step catalysed by ABCB1 [PMID 8930175, 11716702, 12171891, 15592324, 15655543, 16203781 and 2 more]; ABCC1, ABCC2, DNAJB11, ERP29, HSPA5, PDIA2, PDIA4, PDIA6, PPIB, SDF2L1, SLCO1B1; ABCG2 [PMID 11716702, 12171891, 15592324, 15655543, 15695404, 16203781 and 1 more]; UGT1A1, UGT1A10, UGT1A9 [PMID 8930175, 12920162].
1-[3-[4-(2-chloro-5-methoxyphenyl)-1-piperazinyl]propyl]-3-(4-methylphenyl)urea is consumed under control of BCHE, CES1, CES2, CYP3A4, CYP3A5.
water is consumed under control of BCHE, CES1, CES2.
Each of Cys-Glu-Gly, UDP-alpha-D-glucuronic acid is consumed under control of DNAJB11, ERP29, HSPA5, PDIA2, PDIA4, PDIA6, PPIB, SDF2L1, UGT1A1, UGT1A10, UGT1A9.
NPC is consumed under control of CES1, CES2.
1-[3-[4-(2-chloro-5-methoxyphenyl)-1-piperazinyl]propyl]-3-(4-methylphenyl)urea is used to produce APC, Cys-Glu-Gly, NPC, carboxylic acid anion.
Each of water, NPC is used to produce Cys-Glu-Gly, carboxylic acid anion.
Each of Cys-Glu-Gly, UDP-alpha-D-glucuronic acid is used to produce SN38 glucuronide, UDP.
Each of BCHE, CES2 controls production of Cys-Glu-Gly, carboxylic acid anion.
CES1 controls production of Cys-Glu-Gly; carboxylic acid anion [PMID 11015575].
CYP3A4 controls production of APC, NPC.
CYP3A5 controls production of NPC.
Each of DNAJB11, ERP29, HSPA5, PDIA2, PDIA4, PDIA6, PPIB, SDF2L1 controls production of SN38 glucuronide, UDP.
UGT1A1 controls production of UDP [PMID 1339448, 3082969, 4639028, 6654901, 6796486, 8027054 and 2 more]; SN38 glucuronide.
UGT1A10 controls production of UDP [PMID 18052085, 19545173, 27556486]; SN38 glucuronide.
UGT1A9 controls production of UDP [PMID 8687483, 12433823, 14570768, 15135306, 16258079]; SN38 glucuronide.
1-[3-[4-(2-chloro-5-methoxyphenyl)-1-piperazinyl]propyl]-3-(4-methylphenyl)urea reacts with water.
Cys-Glu-Gly reacts with UDP-alpha-D-glucuronic acid.
ABCB1 controls transport of the chemical 1-[3-[4-(2-chloro-5-methoxyphenyl)-1-piperazinyl]propyl]-3-(4-methylphenyl)urea, Cys-Glu-Gly.
Each of ABCC1, ABCG2, SLCO1B1 controls transport of the chemical Cys-Glu-Gly.
ABCC2 controls transport of the chemical 1-[3-[4-(2-chloro-5-methoxyphenyl)-1-piperazinyl]propyl]-3-(4-methylphenyl)urea, Cys-Glu-Gly, SN38 glucuronide.
Found in complexes with one another: DNAJB11, ERP29, HSPA5, PDIA2, PDIA4, PDIA6, PPIB, SDF2L1, UGT1A1.

Genes (21): ABCB1, ABCC1, ABCC2, ABCG2, BCHE, CES1, CES2, CYP3A4, CYP3A5, DNAJB11, ERP29, HSPA5, PDIA2, PDIA4, PDIA6, PPIB, SDF2L1, SLCO1B1, UGT1A1, UGT1A10, UGT1A9
Small molecules (9): 1-[3-[4-(2-chloro-5-methoxyphenyl)-1-piperazinyl]propyl]-3-(4-methylphenyl)urea; APC; Cys-Glu-Gly; NPC; SN38 glucuronide; UDP; UDP-alpha-D-glucuronic acid; carboxylic acid anion; water

Pathway: Irinotecan Metabolism Pathway